Pathway figure: Lycopene inhibits theWnt/Beta-catenin pathway
Paper: Multiple Molecular and Cellular Mechanisms of Action of Lycopene in Cancer Inhibition. Cristina Trejo-Solís, et al. Evid Based Complement Alternat Med. 2013;2013:705121. PMC3736525, Figure 4
Candidate Homo sapiens genes, from OCR of the figure and alias matching: IGBP1, IGF1R, APC, TIMP2, CTNNB1, SP1

Caption: Lycopene inhibits theWnt/β-catenin pathway. In the absence of Wnt, a multiprotein complex that includes axin, APC, and GSK3β destabilises β-catenin. β-catenin is phosphorylated by GSK3β and is subsequently degraded by the proteasome. Binding of Wnt to its cell surface receptors Fzd and Lrp 5/6 inhibits the phosphorylation of β-catenin by GSK3β, allowing β-catenin to accumulate within the cytosol. β-catenin then translocates into the nucleus, where it binds and activates LEF/TCF and induces gene expression. Lycopene increases the expression of E-cadherin, nm23-H1, and TIMP2, as well as the activity of GSK3β. Furthermore, it decreases the levels of MMPs 2, 7, and 9, uPA, and β-catenin. Lycopene also induces its antimetastatic effects through the inactivation of transcription factors (NF-κB, AP-1, SP-1, and LEF/TCF).
